MNXR154265: Acyl-CoA: diacylglycerol acyltransferase (20:5(5Z,8Z,11Z,14Z,17Z)/20:5(5Z,8Z,11Z,14Z,17Z)/16:0)

Reaction: 1,2-Diacyl-sn-glycerol(20:5(5Z,8Z,11Z,14Z,17Z)/20:5(5Z,8Z,11Z,14Z,17Z)) + hexadecanoyl-CoA = Triacylglycerol (20:5(5Z,8Z,11Z,14Z,17Z)/20:5(5Z,8Z,11Z,14Z,17Z)/16:0) + CoA
Not balanced or not checked.
Compounds:
- 1,2-Diacyl-sn-glycerol(20:5(5Z,8Z,11Z,14Z,17Z)/20:5(5Z,8Z,11Z,14Z,17Z)) (MNXM1091561; biggM:12dgr205n3)
- hexadecanoyl-CoA (MNXM1106160; chebi:57379), C37H62N7O17P3S, charge -4, SMILES CCCCCCCCCCCCCCCC(=O)SCCNC(=O)CCNC(=O)[C@H](O)C(C)(C)COP(=O)([O-])OP(=O)([O-])OC[C@H]1O[C@@H](N2C=NC3=C2N=CN=C3N)[C@H](O)[C@@H]1OP(=O)([O-])[O-]
- Triacylglycerol (20:5(5Z,8Z,11Z,14Z,17Z)/20:5(5Z,8Z,11Z,14Z,17Z)/16:0) (MNXM1094226; biggM:tag205n3205n3160)
- CoA (MNXM727276; chebi:57287), C21H32N7O16P3S, charge -4, SMILES CC(C)(COP(=O)([O-])OP(=O)([O-])OC[C@H]1O[C@@H](N2C=NC3=C2N=CN=C3N)[C@H](O)[C@@H]1OP(=O)([O-])[O-])[C@@H](O)C(=O)NCCC(=O)NCCS

The same reaction in each source database:
- BiGG ACOADAGAT_EPA_EPA_PALM_c (Acyl-CoA: diacylglycerol acyltransferase (20:5(5Z,8Z,11Z,14Z,17Z)/20:5(5Z,8Z,11Z,14Z,17Z)/16:0)): Coenzyme A + Triacylglycerol (20:5(5Z,8Z,11Z,14Z,17Z)/20:5(5Z,8Z,11Z,14Z,17Z)/16:0) = Palmitoyl-CoA (n-C16:0CoA) + 1,2-Diacyl-sn-glycerol(20:5(5Z,8Z,11Z,14Z,17Z)/20:5(5Z,8Z,11Z,14Z,17Z))
